Curated chemical-gene interactions, Comparative Toxicogenomics Database
Organism: Rattus norvegicus

Interactions in context:
- the compound inhibits the reaction [SLC11A2 protein results in increased transport of Vanadium] (PMID 15908475)
- the compound promotes the reaction [SLC11A2 protein results in increased transport of Iron] (PMID 15908475)
- SLC11A2 protein results in increased transport of the compound (PMID 15908475)

Compound: Metals (MeSH D008670)
